Compound: (5alpha,17beta)-3-Methyl-androst-2-en-17-ol
KEGG compound C14906

[Properties]
Formula: C20H32O
Exact mass: 288.2453
Mol weight: 288.47

[Cross-references]
PubChem: 17395904
NIKKAJI: J2.790.421A
